Caption: The mammalian target of rapamycin (mTOR) complex (mTORC1) signalling pathway contributes to ageing through various cellular processes. Active mTORC1 activates stem cell turnover, cellular senescence and protein translation (arrows), while it inhibits autophagy. These conditions contribute to the ageing of an organism. See text for details. FKBP38, FK‐506‐binding protein; mLST8, mammalian lethal with sec‐13 protein 8; PRAS40, proline‐rich Akt substrate of 40‐kDa
Paper: Potential therapeutic effects of the MTOR inhibitors for preventing ageing and progeria‐related disorders. Camilla Evangelisti, et al. Br J Clin Pharmacol. 2016 Nov;82(5):1229-1244. PMC5061804, Figure 3
Pathway figure: The mammalian target of rapamycin (mTOR) complex (mTORC1) signalling pathway contributes to ageing through various cellular processes
